Drug: Pentostatin (JAN/USAN/INN)
KEGG drug D00155
Also called: Nipent (TN)

[Properties]
Formula: C11H16N4O4
Exact mass: 268.1172
Mol weight: 268.27
Source: Streptomyces antibioticus

[Efficacy]
Antineoplastic, Potentiator

[Diseases]
Hairy-cell leukemia

[Targets]
ADA

[Pathways of the targets]
Purine metabolism (hsa00230)

[Class]
Antineoplastic
DG01500  Adenosine deaminase inhibitor
DG02018  Antimetabolite
DG01958  Nucleic acid derivative, antineoplastic

[Classification]
Anatomical Therapeutic Chemical (ATC) classification > L ANTINEOPLASTIC AND IMMUNOMODULATING AGENTS > L01 ANTINEOPLASTIC AGENTS > L01X OTHER ANTINEOPLASTIC AGENTS > L01XX Other antineoplastic agents > L01XX08 Pentostatin
USP drug classification > Antineoplastics > Antimetabolites > Pentostatin
Drug groups > Antineoplastic > DG01500  Adenosine deaminase inhibitor
Drug groups > Antineoplastic > DG02018  Antimetabolite > DG01958  Nucleic acid derivative, antineoplastic
Drug classes > Antineoplastic > DG02018  Antimetabolite
Target-based classification of drugs > Enzymes > Hydrolases (EC3) > Adenosine deaminase > ADA

[Comment]
Same as: C02267
ATC code: L01XX08
Product: D00155<US>

[Cross-references]
CAS: 53910-25-1
PubChem: 7847223
ChEBI: 27834
PDB-CCD: DCF[PDBj]
LigandBox: D00155
NIKKAJI: J10.843J
